Reaction: 2 ATP + 2 H2O + 2 Glutamine <-> 2 ADP + 2 Phosphate + 2 Glutamate + Adenosyl cobyrinate a,c diamide (SABIO-RK)